BioModels MODEL1107050000: Bialik2010_Apoptosis_SPIKEmodel (part 1 of 2)

Publication: PMID 20537543

This model is from the article:
Systems biology analysis of programmed cell death
Shani Bialik, Einat Zalckvar, Yaara Ber, Assaf D. Rubinstein, Adi Kimchi Trends in Biochemical Sciences Volume 35, Issue 10, 556-564, 27 May 2010 20537543 ,
Abstract:
Systems biology, a combined computational and experimental approach to analyzing complex biological systems, has recently been applied to understanding the pathways that regulate programmed cell death. This approach has become especially crucial because recent advances have resulted in an expanded view of the network, to include not just a single death module (apoptosis) but multiple death programs, including programmed necrosis and autophagic cell death. Current research directions in the systems biology field range from quantitative analysis of subprocesses of individual death pathways to the study of interconnectivity among the various death modules of the larger network. These initial studies have provided great advances in our understanding of programmed cell death and have important clinical implications for drug target research.
Brief Note about the model: This model is an export of 26 SPIKE Apoptosis Networks to SBML format. This is a pathway model (not quantitative model) of Apoptosis.
Apoptosis, or type I cell death, is a form of programmed cell death characterized by fragmentation of the cytoplasm and nucleus, chromatin condensation and fragmentation, cytoskeletal collapse, membrane blebbing, and finally, disintegration of the cell into apoptotic bodies, which are engulfed by adjacent cells, thereby avoiding an inflammatory response. It serves to model tissues during embryonic development, to regulate cell number by eliminating excess cells, and to remove damaged, mutated or infected cells. Defective or excessive apoptosis can lead to cancer or autoimmune and degenerative diseases, respectively. Apoptosis is executed by a family of cysteine proteases, the caspases, which function in a proteolytic cascade that is initiated by either the intrinsic mitochondrial-based pathway leading to apoptosome formation, or the extrinsic pathway, which involves activation of death receptors by their extracellular ligands to form the DISC. The most distal caspases, known as the executioner caspases, cleave numerous cellular substrates, thereby leading to specific dismantling of the cell. Apoptosis is regulated by multiple proteins at several levels, including the Bcl-2 family, which regulate the release of apoptogenic factors from the mitochondria, and the IAP family, which regulate caspase activity, and is countered by survival signals eminating from the NF-kB signaling pathway. Although most of the regulation occurs at the post-translational level, involving protein-protein interactions, proteolysis, changes in subcellular localization and phosphorylation, transcriptional control, such as by p53, can also modulate the expression levels of several key apoptotic proteins.

Compartments: SPIKE_cell (size 1)

Species
- Active_GORASP1: GeneID 64689
- Active_RIPK1: GeneID 8737
- Active_CRADD: GeneID 8738
- Active_BCL2L11: GeneID 10018
- Active_GSN: GeneID 2934
- Active_EIF4G1: GeneID 1981
- Active_EIF4G2: GeneID 1982
- Active_ATG5: GeneID 9474
- Active_ENDOG: GeneID 2021
- Active_DIABLO: GeneID 56616
- Active_SH3GLB1: GeneID 51100
- Active_HTRA2: GeneID 27429
- Active_PARP1: GeneID 142
- Active_DYNLL1: GeneID 8655
- Active_DAPK1: GeneID 1612
- Active_TRAF2: GeneID 7186
- Active_DAPK3: GeneID 1613
- Active_MCL1: GeneID 4170
- Active_CFLAR: GeneID 8837
- Active_TNFRSF10A: GeneID 8797
- Active_CASP3: GeneID 836
- Active_BCL2: GeneID 596
- Active_CDK1: GeneID 983
- Active_CASP8: GeneID 841
- Active_CASP9: GeneID 842
- Active_CASP10: GeneID 843
- Active_TNFRSF10B: GeneID 8795
- Active_TNFRSF10C: GeneID 8794
- Active_CASP6: GeneID 839
- Active_BBC3: GeneID 27113
- Active_CASP7: GeneID 840
- Active_TNFRSF1A: GeneID 7132
- Active_TNFSF10: GeneID 8743
- Active_AIFM1: GeneID 9131
- Active_CTNNB1: GeneID 1499
- Active_CYCS: GeneID 54205
- Active_BCL2L2: GeneID 599
- Active_BCL2L1: GeneID 598
- Active_ACIN1: GeneID 22985
- Active_EIF3J: GeneID 8669
- Active_BIRC5: GeneID 332
- Active_LMNA: GeneID 4000
- Active_BIRC3: GeneID 330
- Active_XIAP: GeneID 331
- Active_BIRC2: GeneID 329
- Active_DFFB: GeneID 1677
- Active_DFFA: GeneID 1676
- Active_EIF2A: GeneID 83939
- Active_PPP1CA: GeneID 5499
- Active_TNF: GeneID 7124
- Active_BAD: GeneID 572
- Active_TRADD: GeneID 8717
- Active_LRDD: GeneID 55367
- Active_PMAIP1: GeneID 5366
- Active_RPS6KA1: GeneID 6195
- Active_GOLGA3: GeneID 2802
- Active_RPS6KA3: GeneID 6197
- Active_BIRC6: GeneID 57448
- Active_FASLG: GeneID 356
- Active_EIF4B: GeneID 1975
- Active_FAS: GeneID 355
- Active_EIF4EBP1: GeneID 1978
- Active_FADD: GeneID 8772
- Active_BID: GeneID 637
- Active_EIF2S3: GeneID 1968
- Active_CASP2: GeneID 835
- Active_APAF1: GeneID 317
- Active_EIF2S2: GeneID 8894
- Active_BAX: GeneID 581
- Active_ROCK1: GeneID 6093
- Active_EIF4G3: GeneID 8672
- Active_SPTAN1: GeneID 6709
- Active_BAK1: GeneID 578
- Active_AKT1: GeneID 207
- Active_IKBKB: GeneID 3551
- Active_MYL6: GeneID 4637
- Active_MYL12A: GeneID 10627
- Active_BCL2A1: GeneID 597
- Active_BCL2L10: GeneID 10017
- Active_BIK: GeneID 638
- Active_HRK: GeneID 8739
- Active_BMF: GeneID 90427
- Active_BNIP3: GeneID 664
- Active_NFKBIA: GeneID 4792
- Active_NFKBIB: GeneID 4793
- Active_NFKBIE: GeneID 4794
- Active_MYL5: GeneID 4636
- Active_MYL10: GeneID 93408
- Active_MYL12B: GeneID 103910
- Active_MYL7: GeneID 58498
- Active_NAIP: GeneID 4671
- Active_BIRC7: GeneID 79444
- Active_BIRC8: GeneID 112401
- ATP: CHEBI:15422
- DNA repair: symbol DNA_repair; fixed
- DNA fragmentation: symbol DNA_fragmentation; fixed
- IRES-mediated translation: symbol cap_independent_translation; fixed
- cap-dependent translation initiation: symbol protein_translation; fixed
- chromatin condensation: symbol chromatin_condensation; fixed
- cytosk. stability: symbol cytosk_stability; fixed
- membrane blebbing: symbol membrane_blebbing; fixed
- nuclear integrity: symbol nuclear_integrity; fixed
- Golgi fragmentation: symbol Golgi_fragmentation; fixed
- Active_myosin II: symbol Active_myosin_II; GeneID 000019
- Active_PIDDosome: symbol Active_PIDDosome; GeneID 8738; GeneID 55367; GeneID 835
- Active_DISC (Primary complex) FADD, CASP8, CASP10: symbol Active_DISC; GeneID 8837; GeneID 355
- Active_IKK complex: symbol Active_IKK
- Active_APAF1-CASP9 precursor: symbol Active_apoptosome; GeneID 54205; GeneID 842; GeneID 317
- BCL2 family (Anti-apoptotic): symbol BCL2_fam; GeneID 596; GeneID 598; GeneID 599; GeneID 4170; GeneID 597; GeneID 10017
- BH3 family: symbol BH3_fam; GeneID 637; GeneID 10018; GeneID 638; GeneID 572; GeneID 8739; GeneID 27113; GeneID 5366; GeneID 90427
- I-kappa-B: symbol IkB; GeneID 4792; GeneID 4793; GeneID 4794
- mysoin light chains, regulatory non muscle: symbol RLC__nonmuscle_; GeneID 10627; GeneID 4636; GeneID 93408; GeneID 103910; GeneID 58498
- IAP/Birc family: symbol IAP_fam; GeneID 4671; GeneID 329; GeneID 330; GeneID 331; GeneID 332; GeneID 57448; GeneID 79444; GeneID 112401
- NonActive_BIRC2: GeneID 329
- NonActive_BIRC3: GeneID 330
- NonActive_ATG5: GeneID 9474
- NonActive_BIRC5: GeneID 332
- NonActive_APAF1: GeneID 317
- NonActive_RIPK1: GeneID 8737
- NonActive_EIF3J: GeneID 8669
- NonActive_TNFRSF10B: GeneID 8795
- NonActive_BIRC6: GeneID 57448
- NonActive_XIAP: GeneID 331
- NonActive_DFFA: GeneID 1676
- NonActive_EIF4B: GeneID 1975
- NonActive_CASP7: GeneID 840
- NonActive_TRADD: GeneID 8717
- NonActive_CASP3: GeneID 836
- NonActive_CASP9: GeneID 842
- NonActive_CTNNB1: GeneID 1499
- NonActive_EIF2A: GeneID 83939
- NonActive_GORASP1: GeneID 64689
- NonActive_ROCK1: GeneID 6093
- NonActive_BID: GeneID 637
- NonActive_BAX: GeneID 581
- NonActive_CASP2: GeneID 835
- NonActive_MCL1: GeneID 4170
- NonActive_BAK1: GeneID 578
- NonActive_PARP1: GeneID 142
- NonActive_DIABLO: GeneID 56616
- NonActive_HTRA2: GeneID 27429
- NonActive_FADD: GeneID 8772
- NonActive_FAS: GeneID 355
- NonActive_IKK complex: symbol NonActive_IKK
- NonActive_TNFRSF10A: GeneID 8797
- NonActive_ENDOG: GeneID 2021
- NonActive_GOLGA3: GeneID 2802
- NonActive_LMNA: GeneID 4000
- NonActive_TRAF2: GeneID 7186
- NonActive_TNFRSF1A: GeneID 7132
- NonActive_BCL2L2: GeneID 599
- NonActive_BCL2L11: GeneID 10018
- NonActive_CASP10: GeneID 843
- NonActive_BCL2: GeneID 596
- NonActive_BCL2L1: GeneID 598
- NonActive_CASP8: GeneID 841
- NonActive_BAD: GeneID 572
- NonActive_CRADD: GeneID 8738
- NonActive_ACIN1: GeneID 22985
- NonActive_AIFM1: GeneID 9131
- NonActive_DAPK3: GeneID 1613
- NonActive_DFFB: GeneID 1677
- NonActive_DAPK1: GeneID 1612
- NonActive_CYCS: GeneID 54205
- NonActive_GSN: GeneID 2934
- NonActive_EIF4EBP1: GeneID 1978
- NonActive_TNFRSF10C: GeneID 8794
- NonActive_SPTAN1: GeneID 6709
- NonActive_EIF4G1: GeneID 1981
- NonActive_EIF4G3: GeneID 8672
- NonActive_CASP6: GeneID 839
- NonActive_EIF2S2: GeneID 8894
- NonActive_EIF4G2: GeneID 1982
- NonActive_EIF2S3: GeneID 1968
- NonActive_myosin II: symbol NonActive_myosin_II; GeneID 000019
- NonActive_MYL12A: GeneID 10627
- NonActive_MYL5: GeneID 4636
- NonActive_MYL10: GeneID 93408
- NonActive_MYL12B: GeneID 103910
- NonActive_MYL7: GeneID 58498
- NonActive_NFKBIA: GeneID 4792
- NonActive_NFKBIB: GeneID 4793
- NonActive_NFKBIE: GeneID 4794
- mRNA_CDK1: GeneID 983
- mRNA_BCL2: GeneID 596
- mRNA_XIAP: GeneID 331
- mRNA_BIRC2: GeneID 329
- mRNA_APAF1: GeneID 317
- mRNA_EIF4G2: GeneID 1982

Reactions
1. myosin II_containment: (nothing) => Active_myosin II
2. _containment: Active_CRADD + Active_LRDD + Active_CASP2 <=> Active_PIDDosome
3. DISC (Primary complex) FADD, CASP8, CASP10_containment: Active_CFLAR + Active_FAS <=> Active_DISC (Primary complex) FADD, CASP8, CASP10
4. IKK complex_containment: (nothing) => Active_IKK complex
5. APAF1-CASP9 precursor_containment: Active_CYCS + Active_CASP9 + Active_APAF1 <=> Active_APAF1-CASP9 precursor
6. Regulation_of_DIABLO_on_BIRC2_using_Physical Interaction (conformational transition): NonActive_BIRC2 => Active_BIRC2
   inhibitor: Active_DIABLO
   PMID 10929712
7. Regulation_of_DIABLO_on_BIRC3_using_Physical Interaction (conformational transition): NonActive_BIRC3 => Active_BIRC3
   inhibitor: Active_DIABLO
   PMID 10929712
8. Regulation_of_FADD_on_ATG5_using_Physical Interaction (conformational transition): NonActive_ATG5 => Active_ATG5
   catalyst: Active_FADD
   PMID 15778222
9. Regulation_of_DIABLO_on_BIRC5_using_Physical Interaction (conformational transition): NonActive_BIRC5 => Active_BIRC5
   inhibitor: Active_DIABLO
   PMID 12660240
10. Regulation_of_CYCS_on_APAF1_using_Physical Interaction (conformational transition): NonActive_APAF1 => Active_APAF1
   catalyst: Active_CYCS
   PMID 9267021
11. Regulation_of_FADD_on_RIPK1_using_Physical Interaction (conformational transition): NonActive_RIPK1 => Active_RIPK1
   catalyst: Active_FADD
   PMID 18485876
12. Regulation_of_CASP3_on_EIF3J_using_Proteolytic Processing (degradation): NonActive_EIF3J => Active_EIF3J
   inhibitor: Active_CASP3
   PMID 10672017
13. Regulation_of_EIF4G1_on_protein translation_using_Other: cap-dependent translation initiation => cap-dependent translation initiation
   catalyst: Active_EIF4G1
   PMID 10611228, PMID 9819442
14. Regulation_of_EIF4G3_on_protein translation_using_Other: cap-dependent translation initiation => cap-dependent translation initiation
   catalyst: Active_EIF4G3
   PMID 10611228, PMID 10672017
15. Regulation_of_EIF2A_on_protein translation_using_Other: cap-dependent translation initiation => cap-dependent translation initiation
   catalyst: Active_EIF2A
   PMID 14635255
16. Regulation_of_EIF4B_on_protein translation_using_Other: cap-dependent translation initiation => cap-dependent translation initiation
   catalyst: Active_EIF4B
   PMID 14635255
17. Regulation_of_EIF4EBP1_on_protein translation_using_Other: cap-dependent translation initiation => cap-dependent translation initiation
   catalyst: Active_EIF4EBP1
   PMID 10672017
18. Regulation_of_EIF3J_on_protein translation_using_Dephosphorylation (dephosphorylation): cap-dependent translation initiation => cap-dependent translation initiation
   catalyst: Active_EIF3J
   PMID 10672017
19. Regulation_of_EIF4G2_on_cap-independent translation_using_Other: IRES-mediated translation => IRES-mediated translation
   catalyst: Active_EIF4G2
   PMID 10611228
20. Regulation_of_TNFRSF10A_on_TNFRSF10B_using_Physical Interaction (conformational transition): NonActive_TNFRSF10B => Active_TNFRSF10B
   catalyst: Active_TNFRSF10A
   PMID 9430228
21. Regulation_of_HTRA2_on_BIRC6_using_Physical Interaction (conformational transition): NonActive_BIRC6 => Active_BIRC6
   inhibitor: Active_HTRA2
   PMID 15200957
22. Regulation_of_HTRA2_on_BIRC3_using_Physical Interaction (conformational transition): NonActive_BIRC3 => Active_BIRC3
   inhibitor: Active_HTRA2
   PMID 11583623
23. Regulation_of_HTRA2_on_BIRC2_using_Physical Interaction (conformational transition): NonActive_BIRC2 => Active_BIRC2
   inhibitor: Active_HTRA2
   PMID 11604410, PMID 11583623
24. Regulation_of_HTRA2_on_XIAP_using_Physical Interaction (conformational transition): NonActive_XIAP => Active_XIAP
   inhibitor: Active_HTRA2
   PMID 11606597, PMID 11803371, PMID 11604410
25. Regulation_of_DIABLO_on_BIRC6_using_Physical Interaction (conformational transition): NonActive_BIRC6 => Active_BIRC6
   inhibitor: Active_DIABLO
   PMID 15200957
26. Regulation_of_CASP7_on_DFFA_using_Proteolytic Processing (degradation): NonActive_DFFA => Active_DFFA
   inhibitor: Active_CASP7
   PMID 10318789
27. Regulation_of_CASP3_on_EIF4B_using_Proteolytic Processing (degradation): NonActive_EIF4B => Active_EIF4B
   inhibitor: Active_CASP3
   PMID 11274152
28. Regulation_of_TNFRSF10A_on_RIPK1_using_Physical Interaction (conformational transition): NonActive_RIPK1 => Active_RIPK1
   catalyst: Active_TNFRSF10A
   PMID 9430227
29. Regulation_of_TNFRSF10B_on_RIPK1_using_Physical Interaction (conformational transition): NonActive_RIPK1 => Active_RIPK1
   catalyst: Active_TNFRSF10B
   PMID 9430227
30. Regulation_of_BIRC2_on_CASP7_using_Physical Interaction (conformational transition): NonActive_CASP7 => Active_CASP7
   inhibitor: Active_BIRC2
   PMID 9384571
31. Regulation_of_BIRC3_on_CASP7_using_Physical Interaction (conformational transition): NonActive_CASP7 => Active_CASP7
   inhibitor: Active_BIRC3
   PMID 9384571
32. Regulation_of_TNFRSF10A_on_TRADD_using_Physical Interaction (conformational transition): NonActive_TRADD => Active_TRADD
   catalyst: Active_TNFRSF10A
   PMID 9430228, PMID 9430227
33. Regulation_of_TNFRSF10B_on_TRADD_using_Physical Interaction (conformational transition): NonActive_TRADD => Active_TRADD
   catalyst: Active_TNFRSF10B
   PMID 9430228, PMID 9430227
34. Regulation_of_XIAP_on_CASP3_using_Ubiquitination (ubiquitination): NonActive_CASP3 => Active_CASP3
   inhibitor: Active_XIAP
   PMID 11447297, PMID 9230442, PMID 9525868, PMID 11927604
35. Regulation_of_BIRC3_on_CASP3_using_Physical Interaction (conformational transition): NonActive_CASP3 => Active_CASP3
   inhibitor: Active_BIRC3
   PMID 12042762, PMID 9990849, PMID 9384571
36. Regulation_of_XIAP_on_CASP9_using_Physical Interaction (conformational transition): NonActive_CASP9 => Active_CASP9
   inhibitor: Active_XIAP
   PMID 12042762, PMID 11927604, PMID 11390657
37. Regulation_of_CASP3_on_CTNNB1_using_Proteolytic Processing (degradation): NonActive_CTNNB1 => Active_CTNNB1
   inhibitor: Active_CASP3
   PMID 9348292
38. Regulation_of_CASP3_on_EIF2A_using_Proteolytic Processing (degradation): NonActive_EIF2A => Active_EIF2A
   inhibitor: Active_CASP3
   PMID 10734073
39. Regulation_of_BIRC5_on_CASP9_using_Physical Interaction (conformational transition): NonActive_CASP9 => Active_CASP9
   inhibitor: Active_BIRC5
   PMID 11069302
40. Regulation_of_CASP3_on_GORASP1_using_Proteolytic Processing (degradation): NonActive_GORASP1 => Active_GORASP1
   inhibitor: Active_CASP3
   PMID 11815631
41. Regulation_of_BIRC6_on_CASP9_using_Physical Interaction (conformational transition): NonActive_CASP9 => Active_CASP9
   inhibitor: Active_BIRC6
   PMID 15300255
42. Regulation_of_CASP3_on_BIRC2_using_Proteolytic Processing (degradation): NonActive_BIRC2 => Active_BIRC2
   inhibitor: Active_CASP3
   PMID 11106668
43. Regulation_of_CASP3_on_ROCK1_using_Proteolytic Processing (degradation): NonActive_ROCK1 => Active_ROCK1
   catalyst: Active_CASP3
   PMID 11283607
44. Regulation_of_CASP2_on_BID_using_Proteolytic Processing (degradation): NonActive_BID => Active_BID
   catalyst: Active_CASP2
   PMID 11832478
45. Regulation_of_BAX_on_BAX_using_Physical Interaction (conformational transition): NonActive_BAX => Active_BAX
   catalyst: Active_BAX
   PMID 9670005
46. Regulation_of_BIRC3_on_CASP9_using_Physical Interaction (conformational transition): NonActive_CASP9 => Active_CASP9
   inhibitor: Active_BIRC3
   PMID 9545235, PMID 9990849
47. Regulation_of_CASP3_on_CASP2_using_Proteolytic Processing (degradation): NonActive_CASP2 => Active_CASP2
   catalyst: Active_CASP3
   PMID 9261102, PMID 9922454
48. Regulation_of_BIRC6_on_CASP3_using_Physical Interaction (conformational transition): NonActive_CASP3 => Active_CASP3
   inhibitor: Active_BIRC6
   PMID 15200957
49. Regulation_of_BBC3_on_MCL1_using_Physical Interaction (conformational transition): NonActive_MCL1 => Active_MCL1
   inhibitor: Active_BBC3
   PMID 15694340
50. Regulation_of_MCL1_on_BAK1_using_Physical Interaction (conformational transition): NonActive_BAK1 => Active_BAK1
   inhibitor: Active_MCL1
   PMID 15901672
51. Regulation_of_BCL2L11_on_BAX_using_Other: NonActive_BAX => Active_BAX
   catalyst: Active_BCL2L11
   PMID 15721256, PMID 12242151, PMID 12198137
52. Regulation_of_CASP9_on_BIRC6_using_Proteolytic Processing (degradation): NonActive_BIRC6 => Active_BIRC6
   inhibitor: Active_CASP9
   PMID 15507451
53. Regulation_of_CASP3_on_CASP7_using_Proteolytic Processing (degradation): NonActive_CASP7 => Active_CASP7
   catalyst: Active_CASP3
   PMID 17899380
54. Regulation_of_BCL2L11_on_MCL1_using_Physical Interaction (conformational transition): NonActive_MCL1 => Active_MCL1
   inhibitor: Active_BCL2L11
   PMID 15694340, PMID 9731710
55. Regulation_of_BCL2L2_on_BAK1_using_Physical Interaction (conformational transition): NonActive_BAK1 => Active_BAK1
   inhibitor: Active_BCL2L2
   PMID 15901672, PMID 18178565, PMID 10381646
56. Regulation_of_CASP7_on_PARP1_using_Proteolytic Processing (degradation): NonActive_PARP1 => Active_PARP1
   inhibitor: Active_CASP7
   PMID 16374543
57. Regulation_of_CASP3_on_DFFA_using_Proteolytic Processing (degradation): NonActive_DFFA => Active_DFFA
   inhibitor: Active_CASP3
   PMID 9108473, PMID 9422506
58. Regulation_of_BIRC6_on_DIABLO_using_Ubiquitination (ubiquitination): NonActive_DIABLO => Active_DIABLO
   inhibitor: Active_BIRC6
   PMID 15507451, PMID 15200957, PMID 15300255
59. Regulation_of_BAK1_on_BAK1_using_Physical Interaction (conformational transition): NonActive_BAK1 => Active_BAK1
   catalyst: Active_BAK1
   PMID 17157251
60. Regulation_of_BIRC6_on_HTRA2_using_Ubiquitination (ubiquitination): NonActive_HTRA2 => Active_HTRA2
   inhibitor: Active_BIRC6
   PMID 15781261
61. Regulation_of_CASP3_on_BIRC6_using_Proteolytic Processing (degradation): NonActive_BIRC6 => Active_BIRC6
   inhibitor: Active_CASP3
   PMID 15507451, PMID 15200957
62. Regulation_of_BCL2L2_on_BAX_using_Physical Interaction (conformational transition): NonActive_BAX => Active_BAX
   inhibitor: Active_BCL2L2
   PMID 18178565
63. Regulation_of_BIRC6_on_CASP7_using_Physical Interaction (conformational transition): NonActive_CASP7 => Active_CASP7
   inhibitor: Active_BIRC6
   PMID 15200957
64. Regulation_of_XIAP_on_CASP7_using_Physical Interaction (conformational transition): NonActive_CASP7 => Active_CASP7
   inhibitor: Active_XIAP
   PMID 11359776, PMID 9230442, PMID 9525868
65. Regulation_of_BAK1_on_BAX_using_Physical Interaction (conformational transition): NonActive_BAX => Active_BAX
   catalyst: Active_BAK1
   PMID 11571294
66. Regulation_of_PARP1_on_DNA repair_using_Other: DNA repair => DNA repair
   catalyst: Active_PARP1
   PMID 18468963
67. Regulation_of_PMAIP1_on_MCL1_using_Physical Interaction (conformational transition): NonActive_MCL1 => Active_MCL1
   inhibitor: Active_PMAIP1
   PMID 15694340
68. Regulation_of_FAS_on_FADD_using_Physical Interaction (conformational transition): NonActive_FADD => Active_FADD
   catalyst: Active_FAS
   PMID 7538907, PMID 7536190, PMID 8967952
69. Regulation_of_FASLG_on_FAS_using_Physical Interaction (conformational transition): NonActive_FAS => Active_FAS
   catalyst: Active_FASLG
   PMID 9126929, PMID 9228058
70. Regulation_of_cytosk. stability_on_membrane blebbing_using_Other: membrane blebbing => membrane blebbing
   inhibitor: cytosk. stability
   PMID 10459006
71. Regulation_of_TRAF2_on_IKK_using_Physical Interaction (conformational transition): NonActive_IKK complex => Active_IKK complex
   catalyst: Active_TRAF2
   PMID 10795740
72. Regulation_of_CASP8_on_RIPK1_using_Proteolytic Processing (degradation): NonActive_RIPK1 => Active_RIPK1
   inhibitor: Active_CASP8
   PMID 11042193, PMID 10469655, PMID 12842894, PMID 8657102, PMID 11002422, PMID 11002417
73. Regulation_of_TNFSF10_on_TNFRSF10B_using_Physical Interaction (conformational transition): NonActive_TNFRSF10B => Active_TNFRSF10B
   catalyst: Active_TNFSF10
   PMID 15538968
74. Regulation_of_TNFSF10_on_TNFRSF10A_using_Physical Interaction (conformational transition): NonActive_TNFRSF10A => Active_TNFRSF10A
   catalyst: Active_TNFSF10
   PMID 15538968
75. Regulation_of_TNFRSF10B_on_FADD_using_Physical Interaction (conformational transition): NonActive_FADD => Active_FADD
   catalyst: Active_TNFRSF10B
   PMID 15173180, PMID 9430228, PMID 9430227
76. Regulation_of_TNFRSF1A_on_RIPK1_using_Physical Interaction (conformational transition): NonActive_RIPK1 => Active_RIPK1
   catalyst: Active_TNFRSF1A
   PMID 8612133
77. Regulation_of_TNFRSF1A_on_TRADD_using_Physical Interaction (conformational transition): NonActive_TRADD => Active_TRADD
   catalyst: Active_TNFRSF1A
   PMID 8565075, PMID 7758105
78. Regulation_of_BAK1_on_HTRA2_using_Indirect: NonActive_HTRA2 => Active_HTRA2
   catalyst: Active_BAK1
   PMID 12232790
79. Regulation_of_BAX_on_ENDOG_using_Indirect: NonActive_ENDOG => Active_ENDOG
   catalyst: Active_BAX
   PMID 12232790
80. Regulation_of_myosin II_on_membrane blebbing_using_Dephosphorylation (dephosphorylation): membrane blebbing => membrane blebbing
   catalyst: Active_myosin II
   PMID 9456322
81. Regulation_of_CASP2_on_GOLGA3_using_Proteolytic Processing (degradation): NonActive_GOLGA3 => Active_GOLGA3
   inhibitor: Active_CASP2
   PMID 10791974
82. Regulation_of_CASP6_on_LMNA_using_Proteolytic Processing (degradation): NonActive_LMNA => Active_LMNA
   inhibitor: Active_CASP6
   PMID 8710882
83. Regulation_of_BAK1_on_ENDOG_using_Indirect: NonActive_ENDOG => Active_ENDOG
   catalyst: Active_BAK1
   PMID 12232790
84. Regulation_of_TRADD_on_FADD_using_Physical Interaction (conformational transition): NonActive_FADD => Active_FADD
   catalyst: Active_TRADD
   PMID 8565075
85. Regulation_of_TRADD_on_TRAF2_using_Physical Interaction (conformational transition): NonActive_TRAF2 => Active_TRAF2
   catalyst: Active_TRADD
   PMID 10892748, PMID 8565075, PMID 8702708
86. Regulation_of_TNF_on_TNFRSF1A_using_Physical Interaction (conformational transition): NonActive_TNFRSF1A => Active_TNFRSF1A
   catalyst: Active_TNF
   PMID 2158863, PMID 10634209, PMID 19442713
87. Regulation_of_BIRC2_on_CASP9_using_Physical Interaction (conformational transition): NonActive_CASP9 => Active_CASP9
   inhibitor: Active_BIRC2
   PMID 9990849, PMID 9545235
88. Regulation_of_BIRC2_on_CASP3_using_Physical Interaction (conformational transition): NonActive_CASP3 => Active_CASP3
   inhibitor: Active_BIRC2
   PMID 12042762, PMID 9990849, PMID 9384571
89. Regulation_of_BID_on_BCL2L2_using_Physical Interaction (conformational transition): NonActive_BCL2L2 => Active_BCL2L2
   inhibitor: Active_BID
   PMID 15694340